Organism: Homo sapiens

## Transport
Potassium: Cardiomyocyte, Cytosol => Extracellular Space; transporter in Cardiomyocyte, Cell Membrane

## Subunits
Potassium voltage-gated channel subfamily A member 5 (KCNA5, UniProt P22460)
Disks large homolog 1 (DLG1, UniProt Q12959)

Enzyme or complex: Voltage-gated ultra rapid delayed rectifying potassium channel 